barberry root
Homo sapiens, Comparative Toxicogenomics Database, MeSH C000712350

Interactions in context:
- barberry root inhibits the reaction [Hydrogen Peroxide results in increased expression of BAX mRNA] (PMID 36186093)
- barberry root inhibits the reaction [Hydrogen Peroxide results in decreased expression of BCL2 mRNA] (PMID 36186093)

Effects on cell and tissue processes:
- [barberry root co-treated with Propolis] results in increased negative regulation of cell population proliferation, in HEK293 Cells (PMID 39861090)
- barberry root results in increased negative regulation of cell population proliferation, in HEK293 Cells (PMID 39861090)
- barberry root inhibits the reaction [Hydrogen Peroxide results in increased positive regulation of intrinsic apoptotic signaling pathway in response to hydrogen peroxide], in Cell Line, Tumor (PMID 36186093)
- barberry root inhibits the reaction [[Hydrogen Peroxide results in increased positive regulation of reactive oxygen species biosynthetic process] which results in increased abundance of Reactive Oxygen Species], in Cell Line, Tumor (PMID 36186093)
